MNXR149127: R05111

Reaction: UDP (MNXM1102128) + a ganglioside GA1 (d18:1(4E)) (MNXM1104127) = a ganglioside GA2 (d18:1(4E)) (MNXM1104129) + UDP-alpha-D-galactose (MNXM1104754)
Not balanced or not checked.
Compounds:
- UDP (MNXM1102128; chebi:58223), C9H11N2O12P2, charge -3, SMILES O=C1C=CN([C@@H]2O[C@H](COP(=O)([O-])OP(=O)([O-])[O-])[C@@H](O)[C@H]2O)C(=O)N1
- a ganglioside GA1 (d18:1(4E)) (MNXM1104127; chebi:27938), C45H79N2O23*, charge 0, SMILES [*]C(=O)N[C@@H](CO[C@@H]1O[C@H](CO)[C@@H](O[C@@H]2O[C@H](CO)[C@H](O[C@@H]3O[C@H](CO)[C@H](O)[C@H](O[C@@H]4O[C@H](CO)[C@H](O)[C@H](O)[C@H]4O)[C@H]3NC(C)=O)[C@H](O)[C@H]2O)[C@H](O)[C@H]1O)[C@H](O)/C=C/CCCCCCCCCCCCC
- a ganglioside GA2 (d18:1(4E)) (MNXM1104129; chebi:27731), C39H69N2O18*, charge 0, SMILES [*]C(=O)N[C@@H](CO[C@@H]1O[C@H](CO)[C@@H](O[C@@H]2O[C@H](CO)[C@H](O[C@@H]3O[C@H](CO)[C@H](O)[C@H](O)[C@H]3NC(C)=O)[C@H](O)[C@H]2O)[C@H](O)[C@H]1O)[C@H](O)/C=C/CCCCCCCCCCCCC
- UDP-alpha-D-galactose (MNXM1104754; chebi:66914), C15H22N2O17P2, charge -2, SMILES O=C1C=CN([C@@H]2O[C@H](COP(=O)([O-])OP(=O)([O-])O[C@H]3O[C@H](CO)[C@H](O)[C@H](O)[C@H]3O)[C@@H](O)[C@H]2O)C(=O)N1
EC numbers: 2.4.1.62 (ganglioside galactosyltransferase)

The same reaction in each source database:
- KEGG R05111: UDP-alpha-D-galactose + GA2 <=> UDP + GA1
- MetaCyc RXN-18270: UDP-alpha-D-galactose + a ganglioside GA2 => a ganglioside GA1 + UDP + H+
- Rhea 41960: a ganglioside GA2 (d18:1(4E)) + UDP-alpha-D-galactose = a ganglioside GA1 (d18:1(4E)) + UDP + H(+)
- ModelSEED rxn03461 (R05111): UDP-galactose + GA2 = UDP + CPD-19631
- ModelSEED rxn42111: GA2 + UDP-D-galactopyranose = UDP + CPD-19631
